Text mining of the figure suggests these Homo sapiens genes: BMP2, RUNX2, MSC
Text mining of the figure suggests these Mus musculus genes: Ecs, tip, Bmp2, Runx2, Msc

Caption: Schematic representation of computational framework of 3D vascularized bone regeneration within a porous biodegradable CaP scaffold. The model encapsulates four biological/physical scales from micro level to macro level: molecular, cellular, scaffold, and bone tissue scales. At the scaffold scale, growth factors (BMP2, Wnt and VEGF) were released from the CaP scaffold via calcium phosphate degradation due to hydration reaction. At molecular scale, the released BMP2 and Wnt stimulated the intracellular signaling pathway of MSC and pre-osteoblasts to activate the transcription factors Runx2 and Osx. At the cellular scale, each osteoblastic cell underwent migration, proliferation, differentiation, and apoptosis. MSC and pre-osteoblasts migrated along the gradient of the concentration of growth factors and oxygen, and their differentiation was regulated by Runx2 and Osx. At the bone tissue scale, new capillary sprouts, migrating from host tissue, were induced and sustained by released VEGF to grow into the pores of the scaffold. The remodelled vasculature could transport oxygen to maintain osteoblast metabolism and survival within scaffold pores.
Paper: Modeling Vascularized Bone Regeneration Within a Porous Biodegradable CaP Scaffold Loaded with Growth Factors. X Sun, et al. Biomaterials. ;34(21):4971-4981. PMC3770300, F1
Pathway figure: Computational framework of 3D vascularized bone regeneration within a porous biodegradable CaP scaffold
